SgrR regulon
Escherichia coli K-12 MG1655, RegulonDB 14.5

"SugaR transport-related Regulator" SgrR is negatively autoregulated and coordinately activates transcription of the divergent operon. This regulator coordinates the response to glucose-phosphate stress . As the intracellular accumulation of glucose-6-phosphate correlates with SgrR induction, it has been proposed as its inducer . Autoregulation of SgrR is not affected by phosphosugar stress . In addition, the induction of sgrS expression by the nonmetabolizable glucose PTS substrate (+/-)-methyl glucoside is abolished in a sgrR mutant . The SgrR protein is a member of a novel family of regulators and contains an N terminal which is characteristic of winged-helix DNA-binding transcriptional regulators and a predicted C-terminal solute-binding domain . Inhibition in vivo of SgrR by glutamate has been shown []

Encoded by: sgrR
Also called: YabN; SgrR
Active forms: SgrR
Regulator type: transcription factor
Targets: 9 genes (4 activated, 5 repressed, 0 both)
Site symmetry: inverted-repeat
Sequences: binding site in capitals, flanks in lower case

Regulated transcription units and genes:
- sgrST-setA (promoter sgrSp2, sigma38): sgrS, small regulatory RNA SgrS; sgrT, PtsG glucose transporter inhibitor; setA, sugar exporter SetA
    activator, site gagcagatggCATAAAAGGGGAACTCCTGTGCAAAAGACAGCAAttttattttc at -53.5 from the transcription start; confirmed evidence (a person inferred or reviewed a computer inference of sequence function based on similarity to a consensus sequence.; binding of purified proteins; site mutation; gene expression analysis; high-throughput dna affinity purification (dap) sequencing). PMID 15522088, 17209026, 20971900, 34824476
- sgrST-setA (promoter sgrSp, sigma70): sgrS, small regulatory RNA SgrS; sgrT, PtsG glucose transporter inhibitor; setA, sugar exporter SetA
    activator, site gagcagatggCATAAAAGGGGAACTCCTGTGCAAAAGACAGCAAttttattttc at -53.5 from the transcription start; confirmed evidence (a person inferred or reviewed a computer inference of sequence function based on similarity to a consensus sequence.; binding of purified proteins; site mutation; gene expression analysis; high-throughput dna affinity purification (dap) sequencing). PMID 15522088, 17209026, 20971900, 34824476
- sgrR-sroA-thiBPQ (promoter sgrRp, sigma70): sgrR, DNA-binding transcriptional dual regulator SgrR; sroA, small RNA SroA; thiB, thiamine ABC transporter periplasmic binding protein; thiP, thiamine ABC transporter membrane subunit; thiQ, thiamine ABC transporter ATP binding subunit
    repressor, site gaaaataaaaTTGCTGTCTTTTGCACAGGAGTTCCCCTTTTATGccatctgctc at 25.5 from the transcription start; confirmed evidence (a person inferred or reviewed a computer inference of sequence function based on similarity to a consensus sequence.; binding of purified proteins; site mutation; gene expression analysis; high-throughput dna affinity purification (dap) sequencing). PMID 15522088, 17209026, 20971900, 34824476
- alaC (promoter alaCp, sigma70): alaC, glutamate—pyruvate aminotransferase AlaC
    activator, site aaaccacaatTTTAAAAGGGGATTGATAGATAAATGGTGTATTAgcaatgcatc at -167.5 from the transcription start; strong evidence (a person inferred or reviewed a computer inference of sequence function based on similarity to a consensus sequence.; site mutation; gene expression analysis). PMID 17209026
